D-Pinitol (cpd02397) in ModelSEED biochemistry

formula C7H14O6, charge 0, mass 194.0; SMILES CO[C@H]1[C@H](O)[C@@H](O)[C@@H](O)[C@H](O)[C@@H]1O; InChIKey DSCFFEYYQKSRSV-KLJZZCKASA-N

Synonyms: (+)-pinitol; (1R,2S,3R,4S,5S,6S)-6-methoxycyclohexane-1,2,3,4,5-pentol; 1D-3-O-Methyl-chiro-inositol; 1D-3-O-methyl-chiro-inositol; 3-O-methyl-D-chiro-inositol; 5D-5-O-Methyl-chiro-inositol; 5D-5-O-methyl-chiro-inositol; 6-methoxycyclohexane-1,2,3,4,5-pentaol

KEGG C03844; MetaCyc CPD-8046; ChEBI 28548

Formed in:
- 4-O-Methyl-myo-inositol <=> D-Pinitol (rxn22531)
Consumed in:
- NADP + D-Pinitol <=> NADPH + H+ + D-5-O-Methyl-2,3,5/4,6-pentahydroxycyclohexanone (rxn02501, EC 1.1.1.142)
- Galactinol + D-Pinitol <=> L-Inositol + O-alpha-D-galactopyranosyl-(1->2)-4-O-methyl-chiro-inositol (rxn24744, EC 2.4.1.-)
- Galactinol + D-Pinitol <=> L-Inositol + O-alpha-D-galactopyranosyl-(1->2)-3-O-methyl-chiro-inositol (rxn24745, EC 2.4.1.-)
- NADP + D-Pinitol <=> NADPH + H+ + 4-O-methyl-D-myo-inosose (rxn60524)